PCBD1 (Homo sapiens): relations recorded in Comparative Toxicogenomics Database
Gene-to-gene relations here were derived automatically, often by joining two papers through a shared chemical. They need not mean that one gene acts on the other.

PCBD1 has its expression controlled by NOG [PMID 27188386]; TGFB1 [PMID 30165855].
PCBD1 has its state changed by AQP7 [PMID 11972053, 32406909]; AQP9 [PMID 11972053, 19341753, 32406909]; AS3MT [PMID 28537708, 32406909]; CTSL [PMID 23968587, 32406909]; GSTO1 [PMID 16930657, 32406909]; PNP [PMID 12928150, 19248796, 32406909]; SLCO1B1 [PMID 16479312, 32406909].
PCBD1 is affected by 17beta-estradiol [PMID 30165855]; 2,3,7,8-tetrachlorodibenzodioxine [PMID 16443690, 23152189]; 4,4'-sulfonyldiphenol [PMID 34186270]; Bisphenol B [PMID 34186270]; N(alpha)-methyl-L-tryptophan [PMID 31054353]; N-methyl-4-phenylpyridinium [PMID 24810058]; acrylamide [PMID 32763439]; all-trans-retinoic acid [PMID 33167477]; arsenite(3-) [PMID 32406909]; benzo[a]pyrene [PMID 27901495]; bisphenol A [PMID 31601247, 34186270]; bisphenol F [PMID 34186270]; carmustine [PMID 15980968]; cobalt dichloride [PMID 19376846]; disodium selenite [PMID 18175754]; dorsomorphin [PMID 27188386]; doxorubicin [PMID 29803840]; fulvestrant [PMID 31601247]; glycidyl methacrylate [PMID 36641056]; hydralazine [PMID 17183730]; ketoconazole [PMID 36621641]; methylarsonous acid [PMID 23487506]; paracetamol [PMID 29067470]; rotenone [PMID 29955902]; temozolomide [PMID 31758290].
PCBD1 is affected by trichostatin A [PMID 24935251, 26272509, 27188386]; valproic acid [PMID 17183730, 17292431, 23179753, 25979313, 26272509, 27188386 and 1 more]; zinc dichloride [PMID 18947441].
PCBD1 is in a complex with G3BP1.